# Ipolamiide
KEGG compound C09784

## Properties
* Formula: C17H26O11
* Exact mass: 406.1475
* Mol weight: 406.38

## Classification
* Phytochemical compounds > Terpenoids > Monoterpenoids (C10) > Iridoids
* Glycosides > O-glycosides > Iridoid glycosides

## Cross-references
* CAS: 27934-98-1
* PubChem: 11972
* ChEBI: 5954
* KNApSAcK: C00003084
* J-GLOBAL: J39.991D
